Pathway figure: Dynamic Analysis of Integrated Signaling, Metabolic, and Regulatory Networks
Paper: Dynamic Analysis of Integrated Signaling, Metabolic, and Regulatory Networks. Jong Min Lee, et al. PLoS Comput Biol. 2008 May;4(5):e1000086. PMC2377155, F4

Caption: One of the pathways of the prototypic signaling network is illustrated. Here, solid black lines represent reactions that have non-zero fluxes, while dotted red lines represent reactions that have zero fluxes when the production of the activated transcription factor T1p is maximized as the pathway objective.
